A human disease entry

Genes:
* SPRED1 (sprouty related EVH1 domain containing 1)

Pathways:
* MAPK signaling pathway (hsa04010)

Networks:
* MAPK signaling (nt06526)

The disease described above: Legius syndrome
KEGG disease H01986
Category: Congenital malformation

Legius syndrome (LS) is a mild neurofibromatosis type 1-like syndrome. Multiple cafe-au-lait spots and macrocephaly are present. LS is caused by germline loss-of-function SPRED1 mutations. SPRED1 is a negative regulator of the MAPK signalling cascade by suppressing Raf phosphorylation.

Parent group:
* Neurofibromatosis type 1

Classification:
* Human diseases in ICD-11 classification > 20 Developmental anomalies > Multiple developmental anomalies or syndromes > LD27  Syndromes with skin or mucosal anomalies as a major feature
* Pathway-based classification of diseases > Signal transduction > nt06526  MAPK signaling

Cross-references:
* ICD-11: LD27.5
* MeSH: C548032
* OMIM: 611431

References:
* Brems H et al. Review and update of SPRED1 mutations causing Legius syndrome. Hum Mutat 33:1538-46 (2012) doi:10.1002/humu.22152
* Laycock-van Spyk S et al. Identification of five novel SPRED1 germline mutations in Legius syndrome. Clin Genet 80:93-6 (2011) doi:10.1111/j.1399-0004.2010.01618.x
